DUMP biosynthesis in Dichelobacter nodosus (strain VCS1703A)

Class: Pyrimidine metabolism

Sub-pathway: dUMP from dCTP (dUTP route)
Step 1 of 2: dCTP deaminase, gene dcd (DNO_0507), UniProt A5EVM4, EC 3.5.4.13
  dCTP + H2O + H(+) = dUTP + NH4(+) [RHEA:22680]
  Function: Catalyzes the deamination of dCTP to dUTP.
  Evidence for the pathway: by sequence model
Step 2 of 2: Deoxyuridine 5'-triphosphate nucleotidohydrolase, gene dut (DNO_0824), UniProt A5EYG1, EC 3.6.1.23
  dUTP + H2O = dUMP + diphosphate + H(+) [RHEA:10248]
  Cofactors: Mg(2+)
  Function: This enzyme is involved in nucleotide metabolism: it produces dUMP, the immediate precursor of thymidine nucleotides and it decreases the intracellular concentration of dUTP so that uracil cannot be incorporated into DNA.
  Evidence for the pathway: by sequence model
